Type: protein
Organism: Homo sapiens

Targets:
[this protein] increases the expression of CCND2 by transcriptional regulation (indirect). PMID 19637194
[this protein] increases the expression of CDKN1A by transcriptional regulation (indirect). PMID 19637194
[this protein] increases the expression of KIT by transcriptional regulation (indirect). PMID 30500954
[this protein] increases the expression of MYC by transcriptional regulation (indirect). PMID 26490982
[this protein] represses the expression of BIK by transcriptional regulation (indirect). PMID 19637194
[this protein] represses the expression of CDKN2B by transcriptional regulation (indirect). PMID 19637194
[this protein] represses the expression of PMAIP1 by transcriptional regulation (indirect). PMID 19637194
[this protein] represses the expression of TNF by transcriptional regulation (indirect). PMID 19637194
[this protein] represses the expression of TNFSF10 by transcriptional regulation (indirect). PMID 19637194

Regulator: FUBP1
Identifier: Q96AE4
Protein name: Far upstream element-binding protein 1